Subunit: NUDT2
Organism: Homo sapiens

Complexes listed under this subunit:
1. NUDT2 x4 [PDB; PDB:4ijx, PDB:3u53, PDB:4ick]